Compound: Androsta-1,4-diene-3,17-dione
KEGG compound C20144

Properties
- Formula: C19H24O2
- Exact mass: 284.1776
- Mol weight: 284.39

Reactions
- Androsta-1,4-diene-3,17-dione + 2 Reduced ferredoxin + 2 H+ + Oxygen <=> 9alpha-Hydroxyandrosta-1,4-diene-3,17-dione + 2 Oxidized ferredoxin + H2O (R09860, EC 1.14.15.30)
- Androstenedione + Acceptor <=> Androsta-1,4-diene-3,17-dione + Reduced acceptor (R09884, EC 1.3.99.4)

Pathways
- Steroid degradation (map00984)
- Metabolic pathways (map01100)
- Microbial metabolism in diverse environments (map01120)

Cross-references
- CAS: 897-06-3
- PubChem: 135626604
- KNApSAcK: C00047005
- PDB-CCD: ANB[PDBj]
